Biosynthesis of ucs1025a in Thermothelomyces thermophilus

Organism: Thermothelomyces thermophilus (NCBI taxon 78579)
Biosynthetic class: NRPS, Type I (release by reductive release); PKS, Iterative type I; other ('Alkaloid')
Locus: CP003004.1, positions 1175000-1217500. Evidence linking the locus to the compound: Knock-out studies; Enzymatic assays; Heterologous expression
Annotation: completeness complete, quality questionable.

Compounds
- ucs1025a: also called ucs-1025a, ucs 1025a; C20H25NO5, 359.1733 Da; moieties 2S,3S-methylproline; SMILES C[C@H]1C=C[C@H]2CCCC[C@@H]2[C@H]1C(=O)[C@@H]1C(=O)N2CC[C@H]3C(=O)O[C@@H]1[C@]32O; bioactivity: antibacterial, inhibitor; structure evidence: Mass spectrometry [doi:10.7164/antibiotics.53.294]; X-ray crystallography [doi:10.7164/antibiotics.53.294]; database ids npatlas:NPA020563, pubchem:11710200

Genetic and biochemical analysis revealed a a new strategy used by nature to construct heterocyclic alkaloid-like ring systems using assembly line logic.

Genes, in cluster order
- MYCTH_2303693 (AEO57479.1; 321 aa, - strand): hypothetical protein
- MYCTH_2303695 (AEO57480.1; 546 aa, + strand): hypothetical protein. predicted role: biosynthetic, additional; domains Peptidase_S8
- ucsA (MYCTH_68164, AEO57481.1; 3948 aa, - strand): PKS-NRPSs. predicted role: biosynthetic; domain order PKS_KS(Iterative-KS) - PKS_AT - PKS_DH - cMT - PKS_KR - PKS_PP - Condensation_LCL - AMP-binding - PP-binding - TD
- ucsB (MYCTH_50128, AEO57482.1; 273 aa, + strand): methyltransferase-like protein
- ucsF (MYCTH_115957, AEO57483.1; 335 aa, + strand): 2OG-Fe(II) oxygenase-like protein. predicted role: biosynthetic, additional; domains 2OG-FeII_Oxy
- ucsG (MYCTH_2303701, AEO57484.1; 247 aa, - strand): pyrroline-5-carboxylate reductase
- ucsH (MYCTH_2303702, AEO57485.1; 411 aa, + strand): Diels-Alderase
- ucsI (MYCTH_2138881, AEO57486.1; 370 aa, + strand): hypothetical protein. predicted role: biosynthetic, additional; domain order PKS_ER
- ucsJ (MYCTH_2303707, AEO57487.1; 347 aa, - strand): short chain dehydrogenase/reductase (SDR)
- ucsK (MYCTH_81364, AEO57488.1; 536 aa, + strand): p450. predicted role: biosynthetic, additional; domains p450
- ucsC (MYCTH_2303709, AEO57489.1; 488 aa, - strand): hydrolase. predicted role: biosynthetic, additional; domains Abhydrolase_6
- ucsD (MYCTH_50920, AEO57490.1; 585 aa, + strand): general substrate transporter. predicted role: transport
- ucsL (MYCTH_48716, AEO57491.1; 381 aa, + strand): enoylreductase. predicted role: biosynthetic, additional; domain order PKS_ER

Assembly line
Module 1 on ucsA (PKS modular): ketosynthase - acyltransferase - dehydratase - ketoreductase - methyltransferase. iterative
Module 2 on ucsA (NRPS type1): condensation (Starter) - adenylation selecting 3S-methylproline [Feeding study]

References: PMID 29373009, PMID 16492566, PMID 12465894, doi:10.7164/antibiotics.53.294